L-arginine biosynthesis in Staphylococcus carnosus (strain TM300)

Class: Amino-acid biosynthesis

Regulator: Arginine repressor, gene argR (Sca_1144), UniProt B9DNS1
  Location: Cytoplasm
  Function: Regulates arginine biosynthesis genes.

Sub-pathway: carbamoyl phosphate from bicarbonate
Step 1 of 1: Carbamoyl phosphate synthase large chain, gene carB (Sca_0817), UniProt B9DPN2, EC 6.3.4.16, 6.3.5.5
  hydrogencarbonate + L-glutamine + 2 ATP + H2O = carbamoyl phosphate + L-glutamate + 2 ADP + phosphate + 2 H(+) [RHEA:18633]
  hydrogencarbonate + NH4(+) + 2 ATP = carbamoyl phosphate + 2 ADP + phosphate + 2 H(+) [RHEA:18029]
  Cofactors: Mg(2+), Mn(2+)
  Function: Large subunit of the glutamine-dependent carbamoyl phosphate synthetase (CPSase). CPSase catalyzes the formation of carbamoyl phosphate from the ammonia moiety of glutamine, carbonate, and phosphate donated by ATP, constituting the first step of 2 biosynthetic pathways, one leading to arginine and/or urea and the other to pyrimidine nucleotides. The large subunit (synthetase) binds the substrates ammonia (free or transferred from glutamine from the small subunit), hydrogencarbonate and ATP and carries out an ATP-coupled ligase reaction, activating hydrogencarbonate by forming carboxy phosphate which reacts with ammonia to form carbamoyl phosphate.
  Evidence for the pathway: by sequence model

Sub-pathway: L-arginine from L-ornithine and carbamoyl phosphate
Step 2 of 3: Argininosuccinate synthase, gene argG (Sca_0569), UniProt B9DIU4, EC 6.3.4.5
  L-citrulline + L-aspartate + ATP = 2-(N(omega)-L-arginino)succinate + AMP + diphosphate + H(+) [RHEA:10932]
  Location: Cytoplasm
  Evidence for the pathway: by sequence model
Step 3 of 3: Argininosuccinate lyase, gene argH (Sca_0568), UniProt B9DIU3, EC 4.3.2.1
  2-(N(omega)-L-arginino)succinate = fumarate + L-arginine [RHEA:24020]
  Location: Cytoplasm
  Evidence for the pathway: by sequence model
